Organism: Plasmodium falciparum 3D7
Source: Malaria Parasite Metabolic Pathways (MPMP)

Proteins in the map:
- EMP1-trafficking protein PTP1: PF3D7_0202200 (EMP1-trafficking protein)
- EMP1-trafficking protein PTP2: PF3D7_0731100 (gametocyte exported protein 11 EMP1-trafficking protein)
- EMP1-trafficking protein PTP3: PF3D7_1478600 (EMP1-trafficking protein)
- EMP1-trafficking protein PTP4: PF3D7_0730900 (EMP1-trafficking protein)
- EMP1-trafficking protein PTP5: PF3D7_1002100 (EMP1-trafficking protein)
- EMP1-trafficking protein PTP6: PF3D7_1302000 (EMP1-trafficking protein)
- lysine-rich membrane-associated PHISTb protein LyMP: PF3D7_0532400 (lysine-rich membrane-associated PHISTb protein)

This is the pathway Maurer’s clefts

Category: Morphology and Pathology > Morphology of sub-cellular organelles
